veliparib
Rattus norvegicus, Comparative Toxicogenomics Database, MeSH C521013

Effects on cell and tissue processes:
- veliparib inhibits the reaction [Doxorubicin results in increased apoptotic process], in Myocytes, Cardiac, Cells, Cultured (PMID 30377735)
- veliparib inhibits the reaction [[TARDBP protein binds to TARDBP protein] which results in increased neuron death], in Spinal Cord, Cells, Cultured (PMID 30157956)
